A drug

[Properties]
- Formula: C24H25NO4
- Exact mass: 391.1784
- Mol weight: 391.46

[Efficacy]
- Antipollakisuria, Phosphodiesterase inhibitor

[Pathways of the targets]
- cAMP signaling pathway (hsa04024)

Name of this drug: Flavoxate (INN)
KEGG drug D07961
Also called: Bladuril (TN)

[Classification]
- Anatomical Therapeutic Chemical (ATC) classification > G GENITO URINARY SYSTEM AND SEX HORMONES > G04 UROLOGICALS > G04B UROLOGICALS > G04BD Drugs for urinary frequency and incontinence > G04BD02 Flavoxate
- Risk category of Japanese OTC drugs > Designated second-class OTC drugs > Inorganic and organic chemicals > Flavoxate
- Risk category of Japanese OTC drugs > Second-class OTC drugs > Inorganic and organic chemicals > Flavoxate
- Target-based classification of drugs > Enzymes > Hydrolases (EC3) > Phosphodiesterases > PDE

[Comment]
- Same as: C07809
- ATC code: G04BD02
- Chemical structure group: DG00477
- Product (DG00477): D00718<JP/US>

[Cross-references]
- CAS: 15301-69-6
- PubChem: 96024656
- PDB-CCD: HWL[PDBj]
- LigandBox: D07961
- NIKKAJI: J8.545F
